Phospholipid metabolism in Shigella sonnei (strain Ss046)

Class: Lipid metabolism

Member: Phosphate acyltransferase, gene plsX (SSON_1110), UniProt Q3Z327, EC 2.3.1.274
  a fatty acyl-[ACP] + phosphate = an acyl phosphate + holo-[ACP] [RHEA:42292]
  Location: Cytoplasm
  Function: Catalyzes the reversible formation of acyl-phosphate (acyl-PO(4)) from acyl-[acyl-carrier-protein] (acyl-ACP). This enzyme utilizes acyl-ACP as fatty acyl donor, but not acyl-CoA.
  Evidence for the pathway: by sequence model
Member: Glycerol-3-phosphate acyltransferase, gene plsY (SSON_3196), UniProt Q3YXI3, EC 2.3.1.15, 2.3.1.n5
  sn-glycerol 3-phosphate + an acyl-CoA = a 1-acyl-sn-glycero-3-phosphate + CoA [RHEA:15325]
  a fatty acyl-[ACP] + sn-glycerol 3-phosphate = a 1-acyl-sn-glycero-3-phosphate + holo-[ACP] [RHEA:42300]
  Location: Cell inner membrane; Multi-pass membrane protein
  Function: Catalyzes the transfer of an acyl group from acyl-ACP to glycerol-3-phosphate (G3P) to form lysophosphatidic acid (LPA). This enzyme can also utilize acyl-CoA as fatty acyl donor, but not acyl-PO(4).
  Evidence for the pathway: by sequence model
